ent-7alpha-Hydroxykaur-16-en-19-oic acid
KEGG compound C11875
Also called: (-)-Kaur-16-en-7beta-ol-19-oic acid; ent-7alpha-Hydroxykaur-16-en-19-oate

Properties
Formula: C20H30O3
Exact mass: 318.2195
Mol weight: 318.45

Reactions
Kaur-16-en-18-oic acid + [Reduced NADPH---hemoprotein reductase] + Oxygen <=> ent-7alpha-Hydroxykaur-16-en-19-oic acid + [Oxidized NADPH---hemoprotein reductase] + H2O (R06294, EC 1.14.14.107)
ent-7alpha-Hydroxykaur-16-en-19-oic acid + [Reduced NADPH---hemoprotein reductase] + Oxygen <=> Gibberellin A12 aldehyde + [Oxidized NADPH---hemoprotein reductase] + 2 H2O (R06295, EC 1.14.14.107)
ent-7alpha-Hydroxykaur-16-en-19-oic acid + [Reduced NADPH---hemoprotein reductase] + Oxygen <=> 6beta,7beta-Dihydroxykaurenoic acid + [Oxidized NADPH---hemoprotein reductase] + H2O (R06296, EC 1.14.14.107)

Pathways
Diterpenoid biosynthesis (map00904)
Metabolic pathways (map01100)
Biosynthesis of secondary metabolites (map01110)

Modules
Gibberellin A12 biosynthesis, plants, GAPP => GA12 (M00927)
Gibberellin A1 biosynthesis, GGPP => GA1 (M00929)

Classification
Lipids > PR  Prenol lipids > PR01 Isoprenoids > PR0104 C20 isoprenoids (diterpenes) > PR010413 Kaurane and phyllocladane diterpenoids
Phytochemical compounds > Terpenoids > Diterpenoids (C20) > Kaurenes

Cross-references
CAS: 21435-01-8
PubChem: 14037
LIPIDMAPS: LMPR0104540005
KNApSAcK: C00000877
NIKKAJI: J15.376A
